DBX1 (Homo sapiens): relations recorded in Comparative Toxicogenomics Database

DBX1 is affected by Arsenic [PMID 25304211]; aflatoxin B1 [PMID 27153756, 30157460]; alpha phellandrene [PMID 25075043]; arsenite(3-) [PMID 23974009]; benzo[a]pyrene [PMID 27901495].